RAD51B (RAD51-like 1 (S. cerevisiae))
Signalling relations curated in SPIKE. Organism: Homo sapiens.

- Member of: BCDX2 (complex)
- Upstream: MYC inhibits (-) RAD51B by transcription regulation. MYC putative target genes [Zeller 2006, PMID 17093053]
- Interacts with: H1-0 (IP) [PMID 14595808, 16189514]; RAD51C (IP) [PMID 11744692, 14704354]; H4C15 [PMID 14595808]; H3C2 [PMID 14595808]; H2BC10 [PMID 14595808]